MNXR191287: R06865

Reaction: 4-hydroxy-3-(all-trans-hexaprenyl)benzoate (MNXM1371538) + O2 (MNXM735438) = 3,4-dihydroxy-5-(all-trans-hexaprenyl)benzoate (MNXM2783)
Not balanced or not checked.
Compounds:
- 4-hydroxy-3-(all-trans-hexaprenyl)benzoate (MNXM1371538; chebi:84492), C37H53O3, charge -1, SMILES CC(C)=CCC/C(C)=C/CC/C(C)=C/CC/C(C)=C/CC/C(C)=C/CC/C(C)=C/CC1=CC(C(=O)[O-])=CC=C1O
- O2 (MNXM735438; chebi:15379), O2, charge 0, SMILES O=O
- 3,4-dihydroxy-5-(all-trans-hexaprenyl)benzoate (MNXM2783; chebi:58373), C37H53O4, charge -1, SMILES CC(C)=CCC/C(C)=C/CC/C(C)=C/CC/C(C)=C/CC/C(C)=C/CC/C(C)=C/CC1=CC(C(=O)[O-])=CC(O)=C1O

The same reaction in each source database:
- ModelSEED rxn04679 (R06865): O2 + 3-Hexaprenyl-4-hydroxybenzoate = 3-Hexaprenyl-4,5-dihydroxybenzoate
